Regulon: sll5086 regulon
Species: Synechocystis sp. PCC 6803
Database: RegPrecise 3
Regulator family: GntR/MocR
Regulator locus tag: sll5086
Regulog: sll5086 - Cyanobacteria
Regulator type: Transcription factor
Size: 1 genes in 1 operons
Method: comparative genomics reconstruction; positions are relative to the first gene's start codon

Regulated operons:
- PF10025. Site: ACAGTT-(19)-ACAGTT-(11)-AACTGT-(7)-ACAATT at -576 (score 16.5). Genes: PF10025 (slr5087): hypothetical protein.
